MNXR149787: glyceollin synthase

Reaction: (6aS,11aS)-2-dimethylallyl-3,6a,9-trihydroxypterocarpan (MNXM1510) + a reduced flavin (MNXM728238) + O2 (MNXM735438) = an oxidized flavin (MNXM729100) + glyceollin III (MNXM737545) + 2 H2O (WATER)
Not balanced or not checked.
EC numbers: 1.14.14.135 (glyceollin synthase)

The same reaction in each source database:
- MetaCyc RXN-4513: (6alphaS,11alphaS)-3,6a,9-trihydroxy-2-prenylpterocarpan + a reduced [NADPH-hemoprotein reductase] + dioxygen => glyceollin III + an oxidized [NADPH-hemoprotein reductase] + 2 H2O
